Reaction: 1-hydroxymethylnaphthalene:NAD+ oxidoreductase
KEGG reaction R06917

Equation
1-Hydroxymethylnaphthalene + NAD+ <=> 1-Naphthaldehyde + NADH + H+

Compounds
NAD+ (C00003, C21H28N7O14P2)
NADH (C00004, C21H29N7O14P2)
H+ (C00080, H)
1-Hydroxymethylnaphthalene (C14089, C11H10O)
1-Naphthaldehyde (C14090, C11H8O)

Substrate-product pairs
NAD+ / NADH (RC00001)
1-Hydroxymethylnaphthalene / 1-Naphthaldehyde (RC00116)

Pathways
Naphthalene degradation (map00626)
Microbial metabolism in diverse environments (map01120)
Degradation of aromatic compounds (map01220)

Enzymes
alcohol dehydrogenase (EC 1.1.1.1)

Orthologs
alcohol dehydrogenase (ADH, K00001): Arabidopsis AT1G32780, AT1G64710, AT5G24760
S-(hydroxymethyl)glutathione dehydrogenase / alcohol dehydrogenase (frmA, ADH5, K00121): human ADH5; budding yeast SFA1; Arabidopsis AT1G22430, AT1G22440, AT4G22110, AT5G42250, HOT5; E. coli frmA
acetaldehyde dehydrogenase / alcohol dehydrogenase (adhE, K04072): E. coli adhE
alcohol dehydrogenase, propanol-preferring (adhP, K13953): budding yeast ADH5, ADH3, ADH2, ADH1; E. coli adhP
alcohol dehydrogenase (yiaY, K13954): budding yeast ADH4; E. coli yiaY
